microRNA: hsa-miR-216a-3p
Species: Mus musculus
Database: miRTarBase
Content: experimentally tested microRNA to target interactions; genes are those of the organism named

Weak evidence from HITS-CLIP聽, PMID 24038734 (1):
- Pde3a (phosphodiesterase 3A, cGMP inhibited)
